Data on one enzyme class from the literature (BRENDA)
Reaction: glycyrrhizin + H2O = beta-D-glucuronosyl-(1->2)-D-glucuronate + glycyrrhetinate

Reaction and mechanism:
- glycyrrhizin + H2O = beta-D-glucuronosyl-(1->2)-D-glucuronate + glycyrrhetinate (pathway); Rattus norvegicus [Akao 1998]
- glycyrrhizin + H2O = beta-D-glucuronosyl-(1->2)-D-glucuronate + glycyrrhetinate (the glycyrrhizin-hydrolysing enzyme is separated from the general beta-glucorinidase EC 3.2.1.31); Aspergillus niger, Eubacterium sp. [Sasaki 1988, Akao 1987, Akao 1994]

Natural substrates and products:
- glycyrrhizinic acid + H2O -> glycyrrhetinic acid + D-glucuronyl beta-1,2-D-glucuronic acid (enzyme is involved in glycyrrhizin pathway); Rattus norvegicus [Akao 1998]

Substrates and products:
- chikusetsusaponin-IV, stipuleanosides R1 and 2, from Panax stipuleanatus H.T.Tsai and K.M.Feng, chikusetsusaponin-IVa ethyl or chikusetsusaponin-V methyl ester and beta-D-glucuronides of small-size aliphatic alcohols e.g. methanol, propanol or cyclohexanol, 5-alpha-cholestan-3beta-ol, l-menthol or d-menthol; Aspergillus niger [Sasaki 1988]
- no substrates are 4-nitrophenyl beta-D-glucuronide, phenolphthalein beta-D-glucuronide; Aspergillus niger, Aspergillus niger GRM 3 [Muro 1986]
- chenodeoxycholic acid 3-O-beta-D-glucuronide + H2O -> chenodeoxycholic acid + glucuronic acid; Aspergillus niger [Sasaki 1988]
- chikusetsusaponin-IVa + H2O -> beta-D-glucopyranosyl oleanolate + D-glucuronic acid (from Panax japonicus); Aspergillus niger [Sasaki 1988]
- chikusetsusaponin-V + H2O -> beta-D-glucopyranosyl oleanolate + 2-O-beta-D-glucopyranosyl D-glucuronic acid (i.e. ginsenoside-Ro, from Panax japonicus); Aspergillus niger [Sasaki 1988]
- glycyrrhizinic acid + H2O -> glycyrrhetic acid monoglucuronide + beta-D-glucose; Anas platyrhynchos [Lu 2006]
- glycyrrhizinic acid + H2O -> glycyrrhetinic acid + D-glucuronyl beta-1,2-D-glucuronic acid; Rattus norvegicus, Eubacterium sp. [Akao 1998, Akao 1987, Akao 1994]
- glycyrrhizinic acid + H2O -> glycyrrhetinic acid + D-glucuronyl beta-1,2-D-glucuronic acid (a pentacyclic triterpene saponin from liquorice roots, best substrate); Aspergillus niger, Aspergillus niger GRM 3 [Muro 1986]
- glycyrrhizinic acid + H2O -> glycyrrhetinic acid + D-glucuronyl beta-1,2-D-glucuronic acid (selectively hydrolyzes the 3-O-beta-D-glucuronide linkage of glycyrrhinic acid); Aspergillus niger [Sasaki 1988]
- glycyrrhizinic acid + H2O -> glycyrrhetinic acid + D-glucuronyl beta-1,2-D-glucuronic acid (substrate specificity); Aspergillus niger [Sasaki 1988]
- hemsloside Ma1 + H2O -> beta-D-glucopyranosyl oleanolate + 3-O-alpha-L-arabinopyranosyl D-glucuronic acid (from Hemsleya macrosperma C.Y.Wu); Aspergillus niger [Sasaki 1988]
- hemsloside Ma2 + H2O -> beta-D-glucopyranosyl oleanolate + 2-O-beta-D-glucopyranosyl-(3-O-alpha-L-arabinopyranosyl) alpha-D-glucuronic acid (from Hemsleya macrosperma C.Y.Wu); Aspergillus niger [Sasaki 1988]
- pseudo-ginsenoside-RT1 + H2O -> beta-D-glucopyranosyl oleanolate + 2-O-beta-D-xylopyranosyl D-glucuronic acid (from Panax pseudoginseng ssp. himalaicus Hara); Aspergillus niger [Sasaki 1988]

Metals and ions:
- Ba2+ (slight stimulatory effect); Anas platyrhynchos [Lu 2006]
- Mn2+ (slight stimulatory effect); Anas platyrhynchos [Lu 2006]

Activators (+):
- EDTA (slight stimulatory effect); Anas platyrhynchos [Lu 2006]

Inhibitors (-):
- Ca2+ (slight inhibitory effect); Anas platyrhynchos [Lu 2006]
- Cu2+ (strong inhibitory effect); Anas platyrhynchos [Lu 2006]
- Fe2+ (slight inhibitory effect); Anas platyrhynchos [Lu 2006]
- glycyrrhizinic acid (inhibits the crude enzyme activity when concentration is up to 60 mM); Anas platyrhynchos [Lu 2006]

KM:
- 10.98 mM for glycyrrhizinic acid; Anas platyrhynchos [Lu 2006]

Localisation:
- cytosol; Eubacterium sp. [Akao 1987]

Source tissue:
- brain (the highest activity); Rattus norvegicus [Akao 1998]
- cecum; Rattus norvegicus [Akao 1998]
- colon; Rattus norvegicus [Akao 1998]
- heart; Rattus norvegicus [Akao 1998]
- kidney; Rattus norvegicus [Akao 1998]
- liver; Rattus norvegicus, Anas platyrhynchos [Akao 1998, Lu 2006]
- lung; Rattus norvegicus [Akao 1998]
- spleen; Rattus norvegicus [Akao 1998]

Molecular weight:
- 150000 Da (gel filtration); Aspergillus niger [Muro 1986]

pH optimum:
- 4.1-4.5; Aspergillus niger [Muro 1986]
- 6; Anas platyrhynchos [Lu 2006]

pH range:
- 3-4.8 (about half-maximal activity at pH 3 and 4.8); Aspergillus niger [Muro 1986]
- 5.8-6.2; Anas platyrhynchos [Lu 2006]

Temperature optimum:
- 45 °C (at pH 5); Aspergillus niger [Muro 1986]
- 55 °C (enzyme activity gradually declines at temperatures beyond 55°C); Anas platyrhynchos [Lu 2006]

Temperature range:
- 30-53 °C (about 63% of maximal activity at 30°C and about half-maximal activity at 53°C, pH 5); Aspergillus niger [Muro 1986]

pH stability:
- 5-6.5 (the enzyme is stable at 40°C); Aspergillus niger [Muro 1986]
- 6 (stable only at pH 6. The enzyme loses its activity entirely when pH is beyond 8.0. It is more prone to inactivity at high pH conditions than at low pH conditions); Anas platyrhynchos [Lu 2006]

Thermal stability:
- 55 °C (stable at temperatures below 55°C. When exposed to 70°C, it loses 90% of its activity); Anas platyrhynchos [Lu 2006]

Purification:
- partial; Eubacterium sp. [Akao 1987]

Enzyme: EC 3.2.1.128: glycyrrhizin hydrolase.
Class: Hydrolases > Glycosylases > Glycosidases, i.e. enzymes that hydrolyse O- and S-glycosyl compounds
Synonyms: GL beta-D-glucoronidase, GL beta-D-glucoronidase I, GL hydrolase, glycyrrhizin beta-D-glucoronidase, glycyrrhizin beta-D-glucoronidase I, glycyrrhizin hydrolase, glycyrrhizinic acid hydrolase, hydrolase, glycyrrhizin beta-
Protein:
- Rattus norvegicus, Aspergillus niger, Eubacterium sp., Anas platyrhynchos [Akao 1998, Sasaki 1988, Akao 1994, Lu 2006]
- GRM 3; Aspergillus niger, Aspergillus niger GRM 3 [Muro 1986]
- human feces; Eubacterium sp. [Akao 1987]
Names used:
- GL hydrolase; Anas platyrhynchos [Lu 2006]
- glycyrrhizin hydrolase; Anas platyrhynchos [Lu 2006]

References:
[Akao 1998] Akao, T. Distribution of enzymes involved in the metabolism of glycyrrhizin in various organs of rat (1998), Biol. Pharm. Bull., 21, 1036-1044.
[Muro 1986] Muro, T.; Kuramoto, T.; Imoto, K.; Okada, S. Purification and some properties of glycyrrhizinic acid hydrolase from Aspergillus niger GRM3 (1986), Agric. Biol. Chem., 50, 687-692.
[Sasaki 1988] Sasaki, Y.; Morita, T.; Kuramoto, T.; Mizutani, K.; Ikeda, R.; Tanaka, O. Substrate specificity of glycyrrhizinic acid hydrolase (1988), Agric. Biol. Chem., 52, 207-210.
[Akao 1987] Akao, Ta.; Akao, Te.; Kobashi, K. Glycyrrhizin beta-D-glucuronidase of Eubacterium sp. from human intestinal flora (1987), Chem. Pharm. Bull., 35, 705-710.
[Akao 1994] Akao, T.; Hayashi, T.; Kobashi, K.; Kanaoka, M.; Kato, H.; Kobayashi, M.; Takeda, S.; Oyama, T. Intestinal bacterial hydrolysis is indispensable to absorption of 18beta-glycyrrhetic acid after oral administration of glycyrrhizin in rats (1994), J. Pharm. Pharmacol., 46, 135-137.
[Lu 2006] Lu, D.; Li, H.; Dai, Y.; Ouyang, P. Biocatalytic properties of a novel crude glycyrrhizin hydrolase from the liver of the domestic duck (2006), J. Mol. Catal. B, 43, 148-152.